MNXR203217: reaction in the MetaNetX namespace

Reaction: S-adenosyl-L-homocysteine (MNXM1102167) + 7-O-methylcoclaurine (MNXM1411766) + H(+) (MNXM1) = S-adenosyl-L-methionine (MNXM1363767) + isococlaurine (MNXM1411765)
Mass and charge balanced.

The same reaction in each source database:
- Rhea 80691: isococlaurine + S-adenosyl-L-methionine = 7-O-methylcoclaurine + S-adenosyl-L-homocysteine + H(+)
